MNXR115529: plasminogen activator Pla

Reaction: a plasminogen + H2O = C-terminal proteinogenic amino-acid residue + a plasmin
Not balanced or not checked.
EC numbers: 3.4.23.48 (plasminogen activator Pla)

The same reaction in each source database:
- MetaCyc 3.4.23.48-RXN: H2O + a plasminogen => a plasmin + a peptide
